PRPH (peripherin)
Signalling relations curated in SPIKE. Organism: Homo sapiens.

Interacts with: KRT15 (IP) [PMID 16189514]; LMNB1 (IP) [PMID 16189514]